Ortholog: manganese/zinc transport system permease protein
KEGG ortholog K19972
Symbol: psaC, scaB, sloB

Pathways
ABC transporters (map02010)
